Organism: Toxoplasma gondii ME49
Source: Library of Apicomplexan Metabolic Pathways (LAMP)

Enzymes:
- Manosyltransferase – PIG V; EC Number: 2.4.1.-; Gene id: TGME49_270220; Protein localisation: Plasma membrane; Localisation data source: Previous publication
- Manosyltransferase – PIG M; EC Number: 2.4.1.-; Gene id: TGME49_310100
- Dolichyl-phosphate-mannose-glycolipid a-mannosyltransferase
- EC Number: 2.4.1.130; Gene id: TGME49_321660; Protein localisation: Endoplasmic reticulum membrane; Plasma membrane; Localisation data source: GO annotation; Previous publication
- Phosphatidylinositol N-acetylglucosaminyltransferase; EC Number: 2.4.1.198; Gene id: TGME49_207980
- Phosphatidylinositol N-acetylglucosaminyltransferase; EC Number: 2.4.1.198; Gene id: TGME49_241860
- Phosphatidylinositol N-acetylglucosaminyltransferase; EC Number: 2.4.1.198; Gene id: TGME49_280790
- Phosphatidylinositol N-acetylglucosaminyltransferase; EC Number: 2.4.1.198; Gene id: TGME49_299040
- N-acetylglucosaminylphosphatidyl inositol deacetylase; EC Number: 3.5.1.89; Gene id: TGME49_258110
- PIG-W; EC Number: none; Gene id: TGME49_214920
- PIG-O; EC Number: none; Gene id: TGME49_224920
- GPI-anchor transamidase; EC Number: none; Gene id: TGME49_319300; Protein localisation: Plasma membrane; Localisation data source: Previous publication
- GPI-anchor transamidase - PIG-T; EC Number: none; Gene id: TGME49_308000; Protein localisation: Endoplasmic reticulum; Membrane; Localisation data source: Previous publication; GO annotation
- GPI-anchor transamidase - PIG-U; EC Number: none; Gene id: TGME49_252440; Protein localisation: Plasma membrane; Localisation data source: Previous publication
- GPI-anchor transamidase - PIG-U; EC Number: none; Gene id: TGME49_275568; Protein localisation: Endoplasmic reticulum membrane; Localisation data source: GO annotation; Previous publication

Pathway name: Glycosylphosphatidylinositol (GPI) anchor biosynthesis

Glycosylphosphatidylinositol anchors are glycolipids composed of phosphatidylinositol and the carbohydrate residues, glucosamine and mannose. The carbohydrates are glycosidically attached to the inositol groups. These can be attached to the C-terminal of a protein via post-translational modification. The fatty acid chains within the phosphatidylinositol residues are hydrophobic and therefore anchor proteins to membranes. The carbohydrate moieties, glucosamine and mannose are provided by the substrates UDP-N-acetyl-glucosamine and dolichyl-phosphate D-mannose from the aminosugars metabolism and N-glycan biosynthesis pathways respectively. The synthesis of GPI anchors start at the outside of the ER membrane and the transfer of phosphoethanolamine group takes place inside of ER membrane. The proteins which are transferred to GPI anchor have a signal peptide (cleavage site, spacer and hydrophobic stretch) near the C-terminus. As they have a stretch of hydrophobic amino acids, they are attached to the ER membrane. GPI anchor transamidase cleaves the appropriate peptide bond and transfers GPI anchor to the protein. These GPI-anchored proteins process through the secretory pathway and ends up in the outer side of plasma membrane.
This pathway is same in Plasmodium falciparum and Toxoplasma gondii, although the number of isoforms of phosphatidylinositol N-acetylglucosaminyltransferase and GPI-anchor transamidase present in the species differs.

Sources and fates of metabolites:
- substrate Phosphatidyl-1D-myo-inositol, from Inositol phosphate metabolism
- substrate UDP-N-acetyl-glucosamine, from Aminosugars metabolism
- product Acetate, used in Pyruvate metabolism
- substrate Palmitoyl-CoA, from Fatty acid elongation in the ER
- substrate Dolichyl-P-mannose, from N-glycan biosynthesis
- product Dolichyl-P, used in N-glycan biosynthesis
- substrate Phosphatidylethanolamine, from Phosphatidylethanolamine and phosphatidylserine metabolism
